MNXR142117: 4-(ethylamino)-2-hydroxy-6-(isopropylamino)-1,3,5-triazine

Reaction: ammelide = 4-amino-6-chloro-1,3,5-triazin-2-ol + H2O
Not balanced or not checked.
EC numbers: 3.5.99.3 (Transferred entry: 3.5.4.43)

The same reaction in each source database:
- ModelSEED rxn04775 (4-(ethylamino)-2-hydroxy-6-(isopropylamino)-1,3,5-triazine; ethylaminohydrolase): H2O + 2-Chloro-4-hydroxy-6-amino-1,3,5-triazine = Ammelide
